N-6-isopentyl adenosine-37 tRNA (cpd27554) in ModelSEED biochemistry

formula C15H19N5O10P2R2, charge -2; SMILES *OP(=O)([O-])OC[C@H]1O[C@@H](n2cnc3c(NCC=C(C)C)ncnc32)[C@H](O)[C@@H]1OP(=O)([O-])O*

Synonyms: 2-methylthio-N-dimethylallyladenosine37 in tRNA; 6-Dimethylallyladenosine37-tRNAs; N-6-isopentenyl adenosine37 in tRNA; N6-(3-methylbut-2-en-1-yl)-adenosine37 in tRNA; N6-dimethylallyladenosine37 in tRNA; a tRNA containing N-6-isopentenyl adenosine37; tRNA-(2-methylthio-N-6-dimethylallyladenosine)

MetaCyc 6-Dimethylallyladenosine37-tRNAs, N-6-ISOPENTYL-ADENOSINE-37-TRNA

Formed in:
- DMAPP + 16S-rRNA-adenine1408 <=> PPi + N-6-isopentyl adenosine-37 tRNA (rxn41166, EC 2.5.1.75)
Consumed in:
- 2 S-Adenosyl-L-methionine + N-6-isopentyl adenosine-37 tRNA + Sulfurated-Sulfur-Acceptors <=> S-Adenosyl-homocysteine + L-Methionine + H+ + 5'-Deoxyadenosine + 2-methylthio-N-6-isopentyl adenosine-37 tRNA + Unsulfurated-Sulfur-Acceptors (rxn26095, EC 2.8.1.-)
- 2 S-Adenosyl-L-methionine + Donor-H2 + N-6-isopentyl adenosine-37 tRNA + Sulfurated-Sulfur-Acceptors <=> S-Adenosyl-homocysteine + L-Methionine + 2 H+ + 5'-Deoxyadenosine + Acceptor + ms2i6A + Unsulfurated-Sulfur-Acceptors (rxn45948, EC 2.8.4.3)
- O2 + Donor-H2 + N-6-isopentyl adenosine-37 tRNA <=> H2O + Acceptor + Cis-Prenyl-tRNAs (rxn46037)
- S-Adenosyl-L-methionine + Donor-H2 + N-6-isopentyl adenosine-37 tRNA + Sulfurated-Sulfur-Acceptors <=> L-Methionine + H+ + 5'-Deoxyadenosine + Acceptor + Unsulfurated-Sulfur-Acceptors + 2-sulfanyl-N6-dimethylallyladenosine37 in tRNA (rxn47743)